N-Demethyl-desepoxyansamitocin P-3 <=> N-Demethylansamitocin P-3
KEGG reaction R09855

Equation
N-Demethyl-desepoxyansamitocin P-3 <=> N-Demethylansamitocin P-3

Compounds
- N-Demethyl-desepoxyansamitocin P-3 (C20137, C31H41ClN2O8)
- N-Demethylansamitocin P-3 (C20138, C31H41ClN2O9)

Substrate-product pairs
- N-Demethyl-desepoxyansamitocin P-3 / N-Demethylansamitocin P-3 (RC02841)

Pathways
- Biosynthesis of ansamycins (map01051)
- Biosynthesis of secondary metabolites (map01110)

Orthologs
- 4,5-epoxidase (asm11, K16037)
